YybR/YdeP regulon
Paenibacillus sp. JDR-2, RegPrecise 3

Biological process: Multidrug resistance
Regulator family: HxlR
Regulator locus tag: Pjdr2_4452
Regulog: YybR/YdeP - Bacillales
Regulator type: Transcription factor
Regulation mode: activator
Size: 2 genes in 2 operons
Method: comparative genomics reconstruction; positions are relative to the first gene's start codon

Regulated operons:
Operon yybR
  Site: TAGTATTAAAAAGGATACTA at -72 (score 6)
  yybR (Pjdr2_4452): Transcriptional regulator, HxlR family
Operon yfkO
  Site: TAGTATCCTTTTTAATACTA at -145 (score 6)
  yfkO (Pjdr2_4453): Oxygen-insensitive NAD(P)H nitroreductase (EC 1.-.-.-) / Dihydropteridine reductase (EC 1.5.1.34)
